Curated chemical-gene interactions, Comparative Toxicogenomics Database
Organism: Perinereis nuntia

Effects on cell and tissue processes:
- the compound results in increased glutathione transferase activity (PMID 21458595)

Compound: Cadmium (MeSH D002104)
